PHF20
Organism: Homo sapiens
Identifier: Q9BVI0
Protein name: PHD finger protein 20

Regulation collected from pathway and interaction resources:
1. AKT1 (RAC-alpha serine/threonine-protein kinase) inhibits PHF20 [PhosphoSite, Reactome, SIGNOR, iPTMnet; PMID 22334668]
2. AR (Androgen receptor) regulates transcription of PHF20 [HTRIdb; PMID 20610535]
3. ESR1 (Estrogen receptor) regulates transcription of PHF20 [HTRIdb; PMID 18414489]
4. Phosphorylation at Ser265 by AKT1 [PhosphoSite]
5. Phosphorylation at Ser291 by AKT1 [PhosphoSite, Reactome, SIGNOR; PMID 22334668]
6. Binding partners, no direction known: H3C3 [DOMINO, HINT, IntAct, Lit-BM-17, SPIKE; PMID 16415788, 27760318]; H4C6 [DOMINO, IntAct, Lit-BM-17, SPIKE; PMID 16415788]

Intercellular roles and location: intracellular